Organism: Homo sapiens
Source: miRTarBase
Content: experimentally tested microRNA to target interactions; genes are those of the organism named

Repressed targets with strong evidence (29):
- AANAT (aralkylamine N-acetyltransferase): Luciferase reporter assay, qRT-PCR (site AUCGUGUCAUUAGUCGUGCCAUU); PMID 24423866
- AKAP12 (A-kinase anchoring protein 12): Immunohistochemistry, Luciferase reporter assay, Microarray, qRT-PCR, Western blot; PMID 20979053, 31632079
- BMI1 (BMI1 proto-oncogene, polycomb ring finger): Luciferase reporter assay, qRT-PCR, Western blot (site AUGCUUGUUGUACAAUGCCAUAU); PMID 25295122
- BTRC (beta-transducin repeat containing E3 ubiquitin protein ligase): 5'RACE, qRT-PCR, Western blot; PMID 19647520
- DKK3 (dickkopf Wnt signaling pathway inhibitor 3): Immunohistochemistry, Luciferase reporter assay, qRT-PCR, Western blot; PMID 23538390
- E2F1 (E2F transcription factor 1): Luciferase reporter assay, Western blotting, qRT-PCR (site CACAAGGCCCAGGGCAGUGCCUGC); PMID 35655310
- EGR1 (early growth response 1): Luciferase reporter assay (site CTTGTACAGTGTCTGTGCCATG); PMID 21118966
- EZR (ezrin): Luciferase reporter assay (site GCAGGACUUCCAUCUGUGCCAUA); Flow, Immunohistochemistry, Luciferase reporter assay, qRT-PCR, Western blot (site AACGUGGGCAGGACUUCCAUCUGUGCCAUA); Luciferase reporter assay, Other, Flow, Immunohistochemistry, qRT-PCR, Western blot; PMID 18840437, 25337200, 19935707
- FOXO1 (forkhead box O1): Immunohistochemistry, Northern blot, qRT-PCR, Western blot; Luciferase reporter assay, qRT-PCR, Western blot (site UGUCACUUUCCUCCCGUGCCAUU, UGUAGAUAAGGACUGUGCCAUU); Immunohistochemistry, Northern blot, qRT-PCR, Western blot, Other, PAR-CLIP, Luciferase reporter assay; Luciferase reporter assay, Western blotting, qRT-PCR (site AUUUCAUUACAAUGAAGUGCCAA); PMID 20028871, 24368418, 34036107, 34867446
- GSK3B (glycogen synthase kinase 3 beta): Immunohistochemistry, Luciferase reporter assay, Microarray, qRT-PCR, Western blot; PMID 24335145
- HMOX1 (heme oxygenase 1): Luciferase reporter assay, qRT-PCR, Western blotting (site GACUGCUGUCCCCAGUGCCAUG); PMID 32602850
- IDH2 (isocitrate dehydrogenase (NADP(+)) 2): Immunocytochemistry, Luciferase reporter assay, qRT-PCR (site cccuuggaacACAUGGUGCCAUa, cccuuggaacAAAUAGUACCAUa); PMID 23263745
- ITGB1 (integrin subunit beta 1): Immunoblot, Immunocytochemistry, Luciferase reporter assay, qRT-PCR, Reporter assay;Other (site CTTACTTTGAGTTAGTGCCATA); PMID 19940135
- KIF2A (kinesin family member 2A): Immunoblot, Immunocytochemistry, Luciferase reporter assay, qRT-PCR, Reporter assay;Other (site CTTACTTTGAGTTAGTGCCATA); PMID 19940135
- LRP6 (LDL receptor related protein 6): Luciferase reporter assay, Western blot; PMID 24289859
- NFIL3 (nuclear factor, interleukin 3 regulated): Luciferase reporter assay, qRT-PCR (site GCAAGAAAGAUCAAGGUGCCAUA); PMID 24423866
- PCLAF (PCNA clamp associated factor): Luciferase reporter assay, Microarray, qRT-PCR; Western blot; PMID 26322309, 27116545
- PDCD4 (programmed cell death 4): Luciferase reporter assay, qRT-PCR, Western blot (site AGCUACCUUUUGUAAGUGCCAUG, AGCUACCUUUUGUAAAAUUACGUG); qRT-PCR, Western blot (site AGCUACCUUUUGUAAGUGCCAUG); Luciferase reporter assay, qRT-PCR (site AGCUACCUUUUGUAAGUGCCAUG); Luciferase reporter assay, qRT-PCR, Western blot (site AGCUACCUUUUGUAAGUGCCAUG, AGCUACCUUUUGUAACUGGGAUG); Luciferase reporter assay (site AGCUACCUUUUGUAAGUGCCAUG, AGCUACCUUUUGUAAAUUACGUG); Luciferase reporter assay, qRT-PCR, Western blot, Other, rna-seq; Luciferase reporter assay, qRT-PCR, Western blot, Other, rna-seq (site GCUACCUUUUGUAAGUGCCAUG//AGUGAGUCGAGAUGGUGCCAUU); PMID 20602797, 25356105, 25211657, 27476679, 26063221, 33078826, 34180760
- PPP2CB (protein phosphatase 2 catalytic subunit beta): Luciferase reporter assay, Western blot, qRT-PCR (site CAUCAUGGACCAAAUGUGCCAUA); PMID 25152390
- PTPA (protein phosphatase 2 phosphatase activator): Luciferase reporter assay, Western blot, qRT-PCR (site CAUGGACCAAAAGAUGUGCCAUA); Luciferase reporter assay, Western blot, qRT-PCR; PMID 25152390
- RECK (reversion inducing cysteine rich protein with kazal motifs): qRT-PCR, Western blot; PMID 26609496
- RNF41 (ring finger protein 41): Luciferase reporter assay, Western blotting, qRT-PCR (site AUGUGAAUGUUAUGAAUGGUGUCAUA); PMID 36722261
- SIN3A (SIN3 transcription regulator family member A): Luciferase reporter assay, Western blotting, qRT-PCR (site AGUCUACCUUAGUGCCAU); PMID 35247910
- SMAD4 (SMAD family member 4): Immunohistochemistry, Luciferase reporter assay, qRT-PCR, Western blot; PMID 23538390
- SNAI2 (snail family transcriptional repressor 2): Immunoblot, Luciferase reporter assay, qRT-PCR, Western blot; PMID 24277930
- SOCS6 (suppressor of cytokine signaling 6): qRT-PCR, Western blot; PMID 26870180
- UVRAG (UV radiation resistance associated): qRT-PCR, Western blot; PMID 26717041
- ZEB1 (zinc finger E-box binding homeobox 1): Immunoblot, Luciferase reporter assay, qRT-PCR, Western blot; PMID 24277930
- ZFPM1 (zinc finger protein, FOG family member 1): ELISA, Immunohistochemistry, Immunoprecipitaion, Luciferase reporter assay, Microarray, qRT-PCR, Western blot; PMID 24762440

Tested and not found to be a functional target (2):
- PDCD6 (programmed cell death 6): qRT-PCR; PMID 20602797
- DAP (death associated protein): qRT-PCR; PMID 20602797

Weak evidence from CLASH, PMID 23622248 (141):
AAMP ABCC10 ABHD17C ABRAXAS2 ARHGAP21 ARHGAP32 ARHGDIA ARHGEF5 ARK2N ASNS AUH BAG4 BRPF1 BTAF1 C5orf24 CAPNS1 CCNB1 CNOT6 COMMD8 CR1 CS CSNK2A1 CYB5D2 DGAT1 DMWD
DOCK1 DTYMK EIF4A3 ELAC2 ERG28 FAM110B FAT2 FEN1 FKBPL FNTB FOXK2 FOXN2 GATA6 GLO1 GNL3 GSPT1 GSR GUCD1 HARS1 HCFC1 HINT1 HIPK2 HNRNPM HSP90AA1 HSPA1B
HYOU1 INSIG1 ITGA5 ITGA8 ITPKB IZUMO2 KAT2A KIF5C KLHL23 KNTC1 LARP1 LARS1 LENG8 LYPLA1 MARF1 MASTL MCM4 MINDY3 MRTFA MSH2 MTF2 MTUS1 MYBBP1A MYCBP2 MYO10
NAA30 NEO1 NHSL2 NIPBL OPN3 P4HB PDE8A PHF14 PLEKHM1 PLOD2 POGLUT3 POLH PPRC1 PREB PRMT2IP PSMD13 PTP4A2 PTPN11 PTPN9 RAB5B RACK1 RALGDS RC3H2 RDH11 RIF1
RPAP2 RPL23 RPLP0 SFSWAP SH3D19 SHISA2 SLC2A3 SLC31A1 SLC5A3 SRSF10 ST13 STIP1 STK40 THOC2 TIMELESS TMEM108 TMEM245 TPRG1L TRAF4 TRIM28 TRIM37 TRIT1 TRO TSR1 TTF2
TUBB1 TUT1 UBE2Z UBXN7 UCHL3 UQCRC1 USP19 USP22 USP8 WASH3P WDR53 WNK1 ZBTB34 ZC3H18 ZFAT ZFHX4

Weak evidence from HITS-CLIP, PMID 19536157 (8):
- SEC14L6 (SEC14 like lipid binding 6)
- TEX9 (testis expressed 9)
- KCNS2 (potassium voltage-gated channel modifier subfamily S member 2)
- WDR33 (WD repeat domain 33)
- MIPOL1 (mirror-image polydactyly 1)
- CTSB (cathepsin B)
- ZNF24 (zinc finger protein 24)
- PGM2L1 (phosphoglucomutase 2 like 1)

Weak evidence from HITS-CLIP, PMID 23313552 (6):
ABHD14A-ACY1, ACY1, BRWD1, CLN8, ERBIN, HPSE

Weak evidence from HITS-CLIP, PMID 23824327 (41):
- CCDC142 (coiled-coil domain containing 142)
- ZNF616 (zinc finger protein 616)
- AKAP13 (A-kinase anchoring protein 13)
- ANKRD36 (ankyrin repeat domain 36)
- BMERB1 (bMERB domain containing 1)
- SSTR2 (somatostatin receptor 2)
- SLC24A4 (solute carrier family 24 member 4)
- SLC35E2B (solute carrier family 35 member E2B)
- SLC38A9 (solute carrier family 38 member 9)
- XIAP (X-linked inhibitor of apoptosis)
- WDR31 (WD repeat domain 31)
- GID4 (GID complex subunit 4 homolog)
- ATP6V1G3 (ATPase H+ transporting V1 subunit G3)
- STK17B (serine/threonine kinase 17b)
- ZNF621 (zinc finger protein 621)
- PIGG (phosphatidylinositol glycan anchor biosynthesis class G (EMM blood group))
- PAK4 (p21 (RAC1) activated kinase 4)
- MEAF6 (MYST/Esa1 associated factor 6)
- TMED4 (transmembrane p24 trafficking protein 4)
- TDRD1 (tudor domain containing 1)
- RPS15A (ribosomal protein S15a)
- GP2 (glycoprotein 2)
- ASH1L (ASH1 like histone lysine methyltransferase)
- ACP6 (acid phosphatase 6, lysophosphatidic)
- TERF2 (telomeric repeat binding factor 2)
- FAM217B (family with sequence similarity 217 member B)
- RFC2 (replication factor C subunit 2)
- ZNF486 (zinc finger protein 486)
- BET1L (Bet1 golgi vesicular membrane trafficking protein like)
- DBT (dihydrolipoamide branched chain transacylase E2)
- TMED8 (transmembrane p24 trafficking protein family member 8)
- CCR6 (C-C motif chemokine receptor 6)
- METTL2B (methyltransferase 2B, tRNA N3-cytidine)
- AP1S3 (adaptor related protein complex 1 subunit sigma 3)
- EIF4EBP2 (eukaryotic translation initiation factor 4E binding protein 2)
- PSMB5 (proteasome 20S subunit beta 5)
- PRR23A (proline rich 23A)
- CYB5D1 (cytochrome b5 domain containing 1)
- SERF1A (small EDRK-rich factor 1A)
- NIP7 (nucleolar pre-rRNA processing protein NIP7)
- PDP2 (pyruvate dehydrogenase phosphatase catalytic subunit 2)

Weak evidence from HITS-CLIP, PMID 27418678 (2):
RNF149, TIMM22

Weak evidence from HITS-CLIP, PMID 28735896 (2):
- PFKFB3 (6-phosphofructo-2-kinase/fructose-2,6-biphosphatase 3)
- RGS2 (regulator of G protein signaling 2)

Weak evidence from Immunoblot, Microarray, qRT-PCR, PMID 19711202 (1):
SRSF2

Weak evidence from PAR-CLIP, HITS-CLIP, PMID 21572407 (1):
POP7

Weak evidence from PAR-CLIP, PMID 20371350 (10):
GINM1 LRRC58 SLC18B1 SPIN4 MRTFB CELF1 H3-3B ZNF805 TMEM170B TNFRSF10A

Weak evidence from PAR-CLIP, PMID 21572407 (11):
- AURKA (aurora kinase A)
- B3GNT2 (UDP-GlcNAc:betaGal beta-1,3-N-acetylglucosaminyltransferase 2)
- C19orf47 (chromosome 19 open reading frame 47)
- DDAH1 (dimethylarginine dimethylaminohydrolase 1)
- HSPA13 (heat shock protein family A (Hsp70) member 13)
- MAP3K3 (mitogen-activated protein kinase kinase kinase 3)
- MORF4L1 (mortality factor 4 like 1)
- NR3C1 (nuclear receptor subfamily 3 group C member 1)
- PANK3 (pantothenate kinase 3)
- PRRC1 (proline rich coiled-coil 1)
- ZIK1 (zinc finger protein interacting with K protein 1)

Weak evidence from PAR-CLIP, PMID 22012620 (10):
CRIM1, FBXO32, KLRD1, KY, PLEKHB2, SGTB, TIGD2, TMSB4X, TRIM71, YY1

Weak evidence from PAR-CLIP, PMID 23446348 (8):
RPL7L1 KCTD15 RCAN3 TMED7 EIF4A2 TENT5A SHOX2 ZRSR2P1

Weak evidence from PAR-CLIP, PMID 23592263 (23):
ANKEF1 ARF3 AVL9 CNBP CWC25 EFHD2 GNG5 LATS2 MDM4 MPRIP NACC1 NEUROD2 PLA2G2D POFUT3 SIN3B SLC25A25 SMG1 SUCO SYNJ2BP TMPPE TRIM72 WDR26 ZC3HAV1L

Weak evidence from PAR-CLIP, PMID 24398324 (4):
SPPL2A, TSKU, KRAS, MBD4

Weak evidence from PAR-CLIP, PMID 26701625 (7):
ASB16 CSNK1D DGCR8 PITPNM3 PLK1 TTC9C ZFP36L1

Weak evidence from PAR-CLIP, PMID 27292025 (6):
CAPZA1 DNTTIP2 DSN1 GPR75 SIGLEC9 TGS1

Weak evidence from Sequencing, PAR-CLIP, PMID 20371350 (1):
- VCF1 (VCP nuclear cofactor family member 1)

Weak evidence from Sequencing, PMID 20371350 (41):
SENP1 HNRNPL PEAK1 RCN2 LAPTM4B ABCF1 API5 PPP4R3A TNRC6B OTUD4 IGF1R SNRPD3 HLA-A NOTCH2 ZC3H4 GCC1 REV3L ERC1 STK33 PSEN1 TNRC18 PPP3R1 NUFIP2 SERTAD4 KLHL24
ARFGAP2 RTN4 BCL11B CCND1 RBM34 CCT3 UBP1 CTDSPL CEPT1 HOXA5 NUB1 GAS1 GLUL TXNIP TWNK SERTAD2

microRNA: hsa-miR-183-5p
